MNXR192983: reaction in the MetaNetX namespace

Reaction: NADH (MNXM10) [side 1] = 2 e(-) (MNXM861) [side 2] + NAD(+) (MNXM8) [side 1]
Not balanced or not checked. Transport between compartments.
Compounds:
- NADH (MNXM10; chebi:57945), C21H27N7O14P2, charge -2, SMILES NC(=O)C1=CN([C@@H]2O[C@H](COP(=O)([O-])OP(=O)([O-])OC[C@H]3O[C@@H](N4C=NC5=C4N=CN=C5N)[C@H](O)[C@@H]3O)[C@@H](O)[C@H]2O)C=CC1
- e(-) (MNXM861; chebi:10545)
- NAD(+) (MNXM8; chebi:57540), C21H26N7O14P2, charge -1, SMILES NC(=O)C1=CC=C[N+]([C@@H]2O[C@H](COP(=O)([O-])OP(=O)([O-])OC[C@H]3O[C@@H](N4C=NC5=C4N=CN=C5N)[C@H](O)[C@@H]3O)[C@@H](O)[C@H]2O)=C1

The same reaction in each source database:
- MetaCyc RXN-21238: NAD+ [outside] + H+ [outside] + 2 E- [inside] => NADH [outside]
